Pathway figure: Animal and plant cells
Paper: Receptors and Signaling Pathways for Recognition of Bacteria in Livestock and Crops: Prospects for Beneficial Microbes in Healthy Growth Strategies. Julio Villena, et al. Front Immunol. 2018;9:2223. PMC6170637, F4
Possible Homo sapiens genes, matched automatically to the figure's text: NOD1, NOD2, RPS2, NLRC4, NLRP3
Possible Mus musculus genes, matched automatically to the figure's text: Nod1, Nod2, Rps2, Nlrc4, Nlrp3, Apk

Caption: Comparison of the intracellular pattern recognition receptors and signaling pathways involved in the recognition of pathogenic microorganisms by animal and plant cells. Recognition and signaling pathway mediated by animal and plant nucleotide binding domain (NBD) and leucine-rich repeat (LRR) superfamily proteins (NLR) are shown as examples of intracellular microbial recognition. Caspase-activated recruitment domains (CARD), central nucleotide-binding (NACHT), pathogen-associated molecular patterns (PAMPs), microbe-associated molecular patterns (MAMPs), danger-associated molecular patterns (DAMPs), mitogen-activated protein kinase (MAPK), nuclear factor kappa B (NF-kB), interleukin (IL), NLR family pyrin domain containing (NLPR), reactive oxygen species (ROS).
